EC 1.13.11.92: fatty acid alpha-dioxygenase

Reaction catalysed:
- a 1,2-saturated fatty acid + O2 = a (2R)-2-hydroperoxy fatty acid
Comments:
- Contains heme.
- This plant enzyme catalyzes the (2R)-hydroperoxidation of fatty acids.
- It differs from lipoxygenases and cyclooxygenases in that the oxygen addition does not target an unsaturated region in the fatty acid.
- In vitro the product undergoes spontaneous decarboxylation, resulting in formation of a chain-shortened aldehyde.
- In vivo the product may be reduced to a (2R)-2-hydroxyfatty acid.
- The enzyme, which is involved in responses to different abiotic and biotic stresses, has a wide substrate range that includes both saturated and unsaturated fatty acids.
Class: Oxidoreductases (EC 1.-.-.-) > Acting on single donors with incorporation of molecular oxygen (oxygenases). The oxygen incorporated need not be derived from O2 (EC 1.13.-.-) > With incorporation of two atoms of oxygen (EC 1.13.11.-)
Rhea reactions: (9Z,12Z,15Z)-octadecatrienoate + O2 = (R)-2-hydroperoxy-(9Z,12Z,15Z)-octadecatrienoate (RHEA:16329); a 1,2-saturated fatty acid + O2 = a (2R)-2-hydroperoxy fatty acid (RHEA:63508); hexadecanoate + O2 = (2R)-2-hydroperoxyhexadecanoate (RHEA:63836); dodecanoate + O2 = (2R)-2-hydroperoxydodecanoate (RHEA:63852); tetradecanoate + O2 = (2R)-2-hydroperoxytetradecanoate (RHEA:63856); (9Z,12Z)-octadecadienoate + O2 = (2R,9Z,12Z)-2-hydroperoxyoctadecadienoate (RHEA:63860); octadecanoate + O2 = (2R)-2-hydroperoxyoctadecanoate (RHEA:63864); (9Z)-octadecenoate + O2 = (2R,9Z)-2-hydroperoxyoctadecenoate (RHEA:63868)
Cofactors recorded on its proteins: heme b (4), Ca(2+) (4)

Swiss-Prot proteins (4 in 4 organisms):
- Arabidopsis thaliana (Mouse-ear cress): DOX1 (Q9SGH6)
- Nicotiana tabacum (Common tobacco): PIOX (A0A1S3ZX38)
- Oryza sativa subsp. japonica (Rice): PIOX (Q2QRV3)
- Pisum sativum (Garden pea) (Lathyrus oleraceus): alphaDOX1 (Q5GQ66)
